A KEGG ortholog group

Functional classification:
- KEGG Orthology (KO) > Not Included in Pathway or Brite > Unclassified: metabolism > Amino acid metabolism

This ortholog is ornithine decarboxylase antizyme 2.
KEGG ortholog K16613
Symbol: OAZ2

Genes in model organisms:
- Homo sapiens (human): OAZ2
- Mus musculus (house mouse): Oaz2
- Rattus norvegicus (rat): Oaz2
- Danio rerio (zebrafish): oaz2a, oaz2b

Cross-references:
- GO: 0008073

References:
- Ivanov IP et al. A second mammalian antizyme: conservation of programmed ribosomal frameshifting. Genomics 52:119-29 (1998) PMID:9782076
